Caption: Workflow of zebrafish applications in disease modeling and drug discovery. Illustration of the workflow for using zebrafish as a model in diseases research and drug discovery. Zebrafish are genetically modified to study gene function, beginning with egg breeding and plating and progressing through knockout, knockdown, and transgenesis. Following microinjection and development into larvae and adults, data is collected using imaging and molecular techniques. These approaches have a wide range of applications, including diseases pathway identification, gene function analysis, high throughput drug screening and modeling patient‐specific mutations for therapeutic evaluation in cancer, cardiac diseases, and neurodegeneration. Created in BioRender. Nomikos, M. (2025) https://BioRender.com/318ftrb
Paper: Zebrafish: A Versatile and Powerful Model for Biomedical Research. Sundus Siddiqui, et al. Bioessays. 2025 Oct 18;47(12). PMC12632426, F3
Pathway figure: Workflow of zebrafish applications in disease modeling and drug discovery
